Transport, Outer Membrane Porin in Synechocystis sp. PCC 6803
Subsystem of iSynCJ816, a genome-scale metabolic model of Synechocystis sp. PCC 6803. It holds 45 reactions and 9 genes.
The model file names no subsystems; reactions are grouped by the subsystem or pathway that their identifiers have in BiGG, VMH, KEGG or MetaCyc, so a group may be only a fragment of its pathway.

1. Proton transport via diffusion (extracellular to periplasm)
   H+ [extracellular space] <=> H+ [periplasm]
   Rhea 34980, 34981; MetaNetX MNXR100765

2. Oxygen transport via diffusion (extracellular to periplasm)
   O2 [extracellular space] <=> O2 [periplasm]
   MetaNetX MNXR102090

3. CO2 transport via diffusion (extracellular to periplasm)
   CO2 [extracellular space] <=> CO2 [periplasm]
   MetaNetX MNXR96810

4. H2O transport via diffusion (extracellular to periplasm)
   H2O [extracellular space] <=> H2O [periplasm]
   Rhea 29668, 29669; MetaNetX MNXR98641

5. Sodium transport via diffusion (extracellular to periplasm)
   Sodium [extracellular space] <=> Sodium [periplasm]
   Rhea 34963, 34966; MetaNetX MNXR101804

6. Glucose transport via diffusion (extracellular to periplasm)
   D-Glucose [extracellular space] <=> D-Glucose [periplasm]
   MetaNetX MNXR100188

7. L-glutamine transport via diffusion (extracellular to periplasm)
   L-Glutamine [extracellular space] <=> L-Glutamine [periplasm]
   MetaNetX MNXR100259

8. L-arginine transport via diffusion (extracellular to periplasm)
   L-Arginine [extracellular space] <=> L-Arginine [periplasm]
   Rhea 32145, 32143; MetaNetX MNXR95951

9. L-glutamate transport via diffusion (extracellular to periplasm)
   L-Glutamate [extracellular space] <=> L-Glutamate [periplasm]
   MetaNetX MNXR100301

10. L-histidine transport via diffusion (extracellular to periplasm)
   L-Histidine [extracellular space] <=> L-Histidine [periplasm]
   MetaNetX MNXR100649

11. Urea transport via diffusion (extracellular to periplasm)
   Urea CH4N2O [extracellular space] <=> Urea CH4N2O [periplasm]
   Rhea 32802, 32799; MetaNetX MNXR105156

12. Nitrate transport via diffusion (extracellular to periplasm)
   Nitrate [extracellular space] <=> Nitrate [periplasm]
   Rhea 34924, 34926; MetaNetX MNXR101992

13. Ammonia transport via diffusion (extracellular to periplasm)
   Ammonium [extracellular space] <=> Ammonium [periplasm]
   Rhea 28749, 28748; MetaNetX MNXR101950

14. Phosphate transport via diffusion (extracellular to periplasm)
   Phosphate [extracellular space] <=> Phosphate [periplasm]
   Rhea 32824, 32826; MetaNetX MNXR102871

15. Manganese (Mn+2) transport via diffusion (extracellular to periplasm)
   Manganese [extracellular space] <=> Manganese [periplasm]
   Rhea 28702, 28699; MetaNetX MNXR101670

16. Potassium transport via diffusion (extracellular to periplasm)
   Potassium [extracellular space] <=> Potassium [periplasm]
   Rhea 29463, 29464; MetaNetX MNXR100950

17. Zinc (Zn+2) transport via diffusion (extracellular to periplasm)
   Zinc [extracellular space] <=> Zinc [periplasm]
   Rhea 29353, 29351; MetaNetX MNXR105280

18. Nickel transport via diffusion (extracellular to periplasm)
   Nickel [extracellular space] <=> Nickel [periplasm]
   Rhea 29833, 29831; MetaNetX MNXR101958

19. Cobalt (Co+2) transport via diffusion (extracellular to periplasm)
   Co2+ [extracellular space] <=> Co2+ [periplasm]
   Rhea 28579, 28580; MetaNetX MNXR96821

20. Copper (Cu+2) transport via diffusion (extracellular to periplasm)
   Copper [extracellular space] <=> Copper [periplasm]
   Rhea 28705, 28706; MetaNetX MNXR96951

21. Molybdate transport via diffusion (extracellular to periplasm)
   Molybdate [extracellular space] <=> Molybdate [periplasm]
   Rhea 34909, 34907; MetaNetX MNXR101690

22. Iron (III) transport via diffusion (extracellular to periplasm)
   Iron (Fe3+) [extracellular space] <=> Iron (Fe3+) [periplasm]
   Rhea 34973, 34972; MetaNetX MNXR99522

23. Putrescine transport via diffusion (extracellular to periplasm)
   Putrescine [extracellular space] <=> Putrescine [periplasm]
   MetaNetX MNXR103339

24. Spermidine transport via diffusion (extracellular to periplasm)
   Spermidine [extracellular space] <=> Spermidine [periplasm]
   Rhea 35040, 35039; MetaNetX MNXR104495

25. Sulfate transport via diffusion (extracellular to periplasm)
   Sulfate [extracellular space] <=> Sulfate [periplasm]
   Genes: SGL_RS15380
   Rhea 34983, 34984; MetaNetX MNXR104469

26. Iron (II) transport via diffusion (extracellular to periplasm)
   Fe2+ [extracellular space] <=> Fe2+ [periplasm]
   Genes: feoB [SGL_RS05125]
   Rhea 28488, 28487; MetaNetX MNXR99505

27. Sucrose transport transport via diffusion (extracellular to periplasm)
   Sucrose C12H22O11 [extracellular space] <=> Sucrose C12H22O11 [periplasm]
   MetaNetX MNXR104641

28. Magnesium (Mg+2) transport via diffusion (extracellular to periplasm)
   Magnesium [extracellular space] <=> Magnesium [periplasm]
   Genes: corA [SGL_RS16695] or corA [SGL_RS16275]
   Rhea 29827, 29828; MetaNetX MNXR101507

29. Calcium (Ca+2) transport via diffusion (extracellular to periplasm), EC 3.6.3.8
   Calcium [extracellular space] <=> Calcium [periplasm]
   Genes: SGL_RS10015
   Rhea 29671, 29674; MetaNetX MNXR96436

30. Acetate transport via diffusion (extracellular to periplasm)
   Acetate [extracellular space] <=> Acetate [periplasm]
   Rhea 27817, 27814; MetaNetX MNXR95431

31. Alpha-ketoglutarate transport via diffusion (extracellular to periplasm)
   2-Oxoglutarate [extracellular space] <=> 2-Oxoglutarate [periplasm]
   MetaNetX MNXR95663

32. L-alanine transport via diffusion (extracellular to periplasm)
   L-Alanine [extracellular space] <=> L-Alanine [periplasm]
   MetaNetX MNXR95706

33. Citrate transport via diffusion (extracellular to periplasm)
   Citrate [extracellular space] <=> Citrate [periplasm]
   Rhea 33184, 33186; MetaNetX MNXR96756

34. Cyanate transport via diffusion (extracellular to periplasm)
   Cyanate [extracellular space] <=> Cyanate [periplasm]
   MetaNetX MNXR96963

35. D-fructose transport via diffusion (extracellular to periplasm)
   D-Fructose [extracellular space] <=> D-Fructose [periplasm]
   MetaNetX MNXR99663

36. Fumarate transport via diffusion (extracellular to periplasm)
   Fumarate [extracellular space] <=> Fumarate [periplasm]
   MetaNetX MNXR99715

37. Glycine transport via diffusion (extracellular to periplasm)
   Glycine [extracellular space] <=> Glycine [periplasm]
   MetaNetX MNXR100371

38. L-leucine transport via diffusion (extracellular to periplasm)
   L-Leucine [extracellular space] <=> L-Leucine [periplasm]
   MetaNetX MNXR101057

39. L-lysine transport via diffusion (extracellular to periplasm)
   L-Lysine [extracellular space] <=> L-Lysine [periplasm]
   MetaNetX MNXR101269

40. Malate transport via diffusion (extracellular to periplasm)
   L-Malate [extracellular space] <=> L-Malate [periplasm]
   MetaNetX MNXR101367

41. L-proline transport via diffusion (extracellular to periplasm)
   L-Proline [extracellular space] <=> L-Proline [periplasm]
   MetaNetX MNXR103213

42. Pyruvate transport via diffusion (extracellular to periplasm)
   Pyruvate [extracellular space] <=> Pyruvate [periplasm]
   MetaNetX MNXR103384

43. L-serine transport via diffusion (extracellular to periplasm)
   L-Serine [extracellular space] <=> L-Serine [periplasm]
   Rhea 35033, 35034; MetaNetX MNXR104354

44. Succinate transport via diffusion (extracellular to periplasm)
   Succinate [extracellular space] <=> Succinate [periplasm]
   MetaNetX MNXR104619

45. Hydrogen transport via diffusion (extracellular to periplasm)
   Hydrogen [extracellular space] <=> Hydrogen [periplasm]
   Genes: hoxE [SGL_RS09760] and SGL_RS09755 and hoxU [SGL_RS09745] and SGL_RS09740 and SGL_RS09725
   MetaNetX MNXR100495

Genes: SGL_RS15380, feoB, corA, SGL_RS10015, hoxE, SGL_RS09755, hoxU, SGL_RS09740, SGL_RS09725